Cd36: innate immunity interactions
Curated in InnateDB. Organism: Mus musculus.

- Cd36 interacts with LYN (physical association). anti tag coimmunoprecipitation, epithelial cell, embryonic kidney cell line, PMID 20037584
- PTK2 interacts with Cd36 (physical association). anti tag coimmunoprecipitation, endothelial cell, umbilical vein endothelial cell line, PMID 20037584
- PXN interacts with Cd36 (physical association). anti tag coimmunoprecipitation, endothelial cell, umbilical vein endothelial cell line, PMID 20037584